Type: chemical
Organism: Homo sapiens

Targets:
- [this chemical] down-regulates the activity of XPO1 by chemical inhibition. PMID 30510142

Regulator: Selinexor
Identifier: CID:71481097